Signaling by Secretin/SCT mediated by SCTR receptor (Human)
Organism: Homo sapiens
Type: Gene Ontology causal activity model

Activities in causal order:
1. hormone activity, enabled by SCT [GO_REF:0000024]
   input: SCTR [PMID 32811827, PMID 33008599]
   occurs in: extracellular region [GO_REF:0000024]
   part of: adenylate cyclase-activating G protein-coupled receptor signaling pathway [PMID 32811827]
   directly positively regulates (+) step 2 (SCTR secretin receptor activity) [PMID 32296767]

2. secretin receptor activity, enabled by SCTR [PMID 32811827, PMID 33008599]
   input: GNAS [PMID 36385145]
   occurs in: plasma membrane [GO_REF:0000024]
   part of: adenylate cyclase-activating G protein-coupled receptor signaling pathway [PMID 32811827]
   directly positively regulates (+) step 3 (GNAS G protein activity) [PMID 37963465]

3. G protein activity, enabled by GNAS [PMID 17110384]
   occurs in: cytoplasmic side of plasma membrane [PMID 12135370]
   part of: adenylate cyclase-activating G protein-coupled receptor signaling pathway [PMID 17110384]
   directly positively regulates (+) step 4 (ADCY6 adenylate cyclase activity) [PMID 17110384]

4. adenylate cyclase activity, enabled by ADCY6 [PMID 17916776, PMID 23842570]
   output: 3',5'-cyclic AMP [PMID 17916776, PMID 23842570]
   part of: adenylate cyclase-activating G protein-coupled receptor signaling pathway [PMID 17110384]

Gene products: ADCY6, GNAS, SCT, SCTR